Candidate Homo sapiens genes, from OCR of the figure and alias matching: LDHA, LDHB, LDHC, PDC, PNKD, AVP, ADH1A, ADH1B, ADH1C, ADH4, ADH5, ADH6, ADH7, ADHFE1, ABCD1, ALMS1, BDH1, PLA2G15, ACSS2, ACCS

Caption: Schematic comparison between glucose (orange) and xylose (blue) metabolisms in engineered S. cerevisiae. Colored distinction of arrows indicates which sugar induce each metabolic pathway to be predominant. Xylose-derived weaker glycolysis metabolic activity and dysregulation of glucose repressions on cytosolic acetyl-coA synthetic pathway and mitochondrial development (green) allowed S. cerevisiae to more efficiently produce derivatives of pyruvate and cytosolic acetyl-CoA
Paper: Production of fuels and chemicals from xylose by engineered Saccharomyces cerevisiae: a review and perspective. Suryang Kwak, et al. Microb Cell Fact. 2017;16:82. PMC5425999, F5
Pathway figure: Schematic comparison between glucose (orange) and xylose (blue) metabolisms in engineered S
